Pathway: L-arginine biosynthesis
Organism: Pectobacterium atrosepticum (strain SCRI 1043 / ATCC BAA-672) (Erwinia carotovora subsp. atroseptica)

Class: Amino-acid biosynthesis

Regulator: Arginine repressor, gene argR (ECA0684), UniProt Q6D9D2
  Location: Cytoplasm
  Function: Regulates arginine biosynthesis genes.

Sub-pathway: L-ornithine from N(2)-acetyl-L-ornithine (linear)
Step 1 of 1: Acetylornithine deacetylase, gene argE (ECA0191), UniProt Q6DAR2, EC 3.5.1.16
  N(2)-acetyl-L-ornithine + H2O = L-ornithine + acetate [RHEA:15941]
  Cofactors: Zn(2+), Co(2+), glutathione
  Location: Cytoplasm
  Function: Catalyzes the hydrolysis of the amide bond of N(2)-acetylated L-amino acids. Cleaves the acetyl group from N-acetyl-L-ornithine to form L-ornithine, an intermediate in L-arginine biosynthesis pathway, and a branchpoint in the synthesis of polyamines.
  Evidence for the pathway: by sequence model

Sub-pathway: N(2)-acetyl-L-ornithine from L-glutamate
Step 1 of 4: Amino-acid acetyltransferase, gene argA (ECA0999), UniProt Q6D8H5, EC 2.3.1.1
  L-glutamate + acetyl-CoA = N-acetyl-L-glutamate + CoA + H(+) [RHEA:24292]
  Location: Cytoplasm
  Evidence for the pathway: by sequence model
Step 2 of 4: Acetylglutamate kinase, gene argB (ECA0193), UniProt Q6DAR0, EC 2.7.2.8
  N-acetyl-L-glutamate + ATP = N-acetyl-L-glutamyl 5-phosphate + ADP [RHEA:14629]
  Location: Cytoplasm
  Function: Catalyzes the ATP-dependent phosphorylation of N-acetyl-L-glutamate.
  Evidence for the pathway: by sequence model
Step 3 of 4: N-acetyl-gamma-glutamyl-phosphate reductase, gene argC (ECA0192), UniProt Q6DAR1, EC 1.2.1.38
  N-acetyl-L-glutamate 5-semialdehyde + phosphate + NADP(+) = N-acetyl-L-glutamyl 5-phosphate + NADPH + H(+) [RHEA:21588]
  Location: Cytoplasm
  Evidence for the pathway: by sequence model

Sub-pathway: carbamoyl phosphate from bicarbonate
Step 1 of 1: Carbamoyl phosphate synthase small chain, gene carA (ECA3871), UniProt Q6D0C8, EC 6.3.5.5
  hydrogencarbonate + L-glutamine + 2 ATP + H2O = carbamoyl phosphate + L-glutamate + 2 ADP + phosphate + 2 H(+) [RHEA:18633]
  L-glutamine + H2O = L-glutamate + NH4(+) [RHEA:15889]
  Evidence for the pathway: by sequence model

Sub-pathway: L-arginine from L-ornithine and carbamoyl phosphate
Step 1 of 3: Ornithine carbamoyltransferase, gene argI (ECA0384), UniProt Q6DA71, EC 2.1.3.3
  carbamoyl phosphate + L-ornithine = L-citrulline + phosphate + H(+) [RHEA:19513]
  Location: Cytoplasm
  Evidence for the pathway: by sequence model
Step 2 of 3: Argininosuccinate synthase, gene argG (ECA0104), UniProt Q6DAZ8, EC 6.3.4.5
  L-citrulline + L-aspartate + ATP = 2-(N(omega)-L-arginino)succinate + AMP + diphosphate + H(+) [RHEA:10932]
  Location: Cytoplasm
  Evidence for the pathway: by sequence model
Step 3 of 3: Argininosuccinate lyase, gene argH (ECA0194), UniProt Q6DAQ9, EC 4.3.2.1
  2-(N(omega)-L-arginino)succinate = fumarate + L-arginine [RHEA:24020]
  Location: Cytoplasm
  Evidence for the pathway: by sequence model
